Reaction: H2O + N-(2-Furyl)acryloylpenicillin <-> Substituted beta-amino acid (SABIO-RK)

Bacillus cereus: beta-lactamase (EC 3.5.2.6), blaY (P00809). Source: Site-directed mutagenesis of beta-lactamase I. Single and double mutants of Glu-166 and Lys-73 (PMID 1980064).
  - N-(2-Furyl)acryloylpenicillin + H2O => Substituted beta-amino acid
  - H2O + N-(2-Furyl)acryloylpenicillin => Substituted beta-amino acid; rate law Michaelis-Menten; recombinant; pH 7, 20 °C; kcat/Km(N-(2-Furyl)acryloylpenicillin) 4.9e+07 M^-1 s^-1, kcat 1700 s^-1, Km(N-(2-Furyl)acryloylpenicillin) 3.5e-05 M